CEP44
Organism: Homo sapiens
Identifier: Q9C0F1
Protein name: Centrosomal protein of 44 kDa

Regulation collected from pathway and interaction resources:
MAPK9 (Mitogen-activated protein kinase 9) acts on CEP44 [HPRD, HuRI, IntAct, PhosphoPoint, SPIKE; PMID 16189514, 25416956, 32296183]
FOXP3 (Forkhead box protein P3) regulates transcription of CEP44 [HTRIdb; PMID 20554955]
Binding partners, no direction known: ABI2 [HINT, HuRI; PMID 33961781]; ABI3 [HPRD, HuRI, IntAct, SPIKE; PMID 16189514, 25416956, 32296183]; BFSP2 [HINT, HuRI, IntAct; PMID 33961781, 32296183]; BLOC1S6 [HINT, HuRI, IntAct; PMID 33961781, 32296183]; CBY2 [HPRD, IntAct, SPIKE; PMID 16189514, 25416956, 17145710]; DCTN2 [HuRI, IntAct; PMID 32296183]; H2AP [HuRI, IntAct; PMID 25416956, 32296183]; MCRS1 [HPRD, HuRI, IntAct, SPIKE; PMID 16189514, 32296183]; POP5 [HuRI, IntAct; PMID 25416956, 32296183]; RNF8 [HPRD, HuRI, IntAct, SPIKE; PMID 16189514, 32296183]; TSGA10 [HuRI, IntAct; PMID 25416956, 32296183]; TXLNA [HuRI, IntAct; PMID 25416956, 32296183]; ZNF250 [HPRD, SPIKE; PMID 16189514]; ZNF587 [HuRI, IntAct; PMID 25416956, 32296183]

Intercellular roles and location: intracellular